MNXR123689: unspecific monooxygenase

Reaction: N'-Hydroxymethylnorcotinine + an oxidized flavin + H2O = a reduced flavin + O2 + (-)-cotinine
Not balanced or not checked.
Compounds:
- N'-Hydroxymethylnorcotinine (MNXM12319; chebi:173526), C10H12N2O2, charge 0, SMILES O=C1CC[C@@H](C2=CC=CN=C2)N1CO
- an oxidized flavin (MNXM729100; chebi:60531), C12H8N4O2*, charge -1, SMILES [*]N1C2=CC(C)=C(C)C=C2N=C2C(=O)[N-]C(=O)N=C21
- H2O (WATER; mnx:WATER), H2O, charge 0, SMILES [H]O[H]
- a reduced flavin (MNXM728238; chebi:62787), C12H11N4O2*, charge 0, SMILES [*]N1C2=CC(C)=C(C)C=C2NC2=C1NC(=O)NC2=O
- O2 (MNXM735438; chebi:15379), O2, charge 0, SMILES O=O
- (-)-cotinine (MNXM737419; chebi:68641), C10H12N2O, charge 0, SMILES CN1C(=O)CC[C@H]1C1=CN=CC=C1
EC numbers: 1.14.14.1 (unspecific monooxygenase)

The same reaction in each source database:
- MetaCyc RXN66-169: cotinine + a reduced [NADPH-hemoprotein reductase] + dioxygen => N'-hydroxymethyl-norcotinine + an oxidized [NADPH-hemoprotein reductase] + H2O
